A compound

Properties
  Formula: C13H18O4
  Exact mass: 238.1205
  Mol weight: 238.28

Reactions
  3-Hydroxy-5,9,17-trioxo-4,5:9,10-disecoandrosta-1(10),2-dien-4-oate + H2O <=> this compound + (2Z,4Z)-2-Hydroxyhexa-2,4-dienoate (R09883, EC 3.7.1.17)
  ATP + this compound + CoA <=> AMP + Diphosphate + 3-[(3aS,4S,7aS)-7a-Methyl-1,5-dioxo-octahydro-1H-inden-4-yl]propanoyl-CoA (R10769, EC 6.2.1.41)

Pathways
  Steroid degradation (map00984)
  Metabolic pathways (map01100)
  Microbial metabolism in diverse environments (map01120)
  Degradation of aromatic compounds (map01220)

This compound is 3-[(3aS,4S,7aS)-7a-Methyl-1,5-dioxo-octahydro-1H-inden-4-yl]propanoate.
KEGG compound C20199
Also called: 9,17-Dioxo-1,2,3,4,10,19-hexanorandrostan-5-oic acid; DOHNAA; HIP

Cross-references
  PubChem: 163311942
